MNXR181057: alcohol dehydrogenase [NAD(P)+]

Reaction: NADH (MNXM10) + (2E,6E)-farnesal (MNXM1368735) + H(+) (MNXM1) = presilphiperfolan-8beta-ol (MNXM4786) + NAD(+) (MNXM8)
Mass and charge balanced.
EC numbers: 1.1.1.71 (alcohol dehydrogenase [NAD(P)(+)])

The same reaction in each source database:
- ModelSEED rxn35721 (alcohol dehydrogenase [NAD(P)+]; ALCOHOL-DEHYDROGENASE-NADP+-RXN.c.metaexp.2-TRANS6-TRANS-FARNESAL_CPD-11441_NAD_NADH; alcohol dehydrogenase [NAD(P)]; alcohol:NAD(P)+ oxidoreductase; aldehyde reductase (NADPH/NADH); retinal reductase): NAD + Presilphiperfolan-8beta-ol = NADH + H+ + 2-trans,6-trans-Farnesal
